Regulon: LexA regulon
Species: Bacillus halodurans C-125
Database: RegPrecise 3
Biological process: SOS response
Effector: DNA damage
Regulator family: LexA
Regulator locus tag: BH2356
Regulog: LexA - Bacillales
Regulator type: Transcription factor
Regulation mode: repressor
Size: 16 genes in 10 operons
Method: comparative genomics reconstruction; positions are relative to the first gene's start codon

Regulated operons:
- yqjW. Sites: ACGAACAAATATTCAC at -57 (score 4); CAGAACAAATGTTCTT at -30 (score 5). Genes: yqjW (BH2741): DNA polymerase IV (EC 2.7.7.7).
- yneB-ynzC-tkt. Sites: GCAAACATAAGTTCTA at -317 (score 4.6); ACAAACAAGTGTTCTT at -288 (score 4.8). Genes: yneB (BH2354): Site-specific recombinase, DNA invertase; ynzC (BH2353): Hypothetical protein; tkt (BH2352): Transketolase (EC 2.2.1.1).
- yhjD. Site: ACGAACACATGTTCCT at -40 (score 4.5). Genes: yhjD (BH2963): Hypothetical protein.
- uvrB-uvrA. Site: CAAAACAAACGTTCGT at -91 (score 4.9). Genes: uvrB (BH3595): Excinuclease ABC subunit B; uvrA (BH3594): Excinuclease ABC subunit A.
- recA. Sites: AAAAATTCACGTTTGT at -343 (score 4); GCGAATAAATGTTCGT at -121 (score 4.9). Genes: recA (BH2383): Recombination protein A.
- parE-parC. Site: CCGAACATGCGTTTGT at -72 (score 4.9). Genes: parE (BH2140): Topoisomerase IV subunit B (EC 5.99.1.-); parC (BH2139): Topoisomerase IV subunit A (EC 5.99.1.-).
- lexA. Sites: AAGAACACTTGTTTGT at -107 (score 4.7); TAGAACTTATGTTTGC at -78 (score 4.9). Genes: lexA (BH2356): SOS-response transcriptional repressor.
- BH1502. Sites: ACGAACGTACGTTCTT at -71 (score 4.8); TCGAATGTACGTTCGT at -51 (score 4.8). Genes: BH1502: Hypothetical protein.
- pcrA-ligA-yerH. Site: AAGAACAAGTGTTTGG at -8 (score 4.6). Genes: pcrA (BH0648): ATP-dependent DNA helicase; ligA (BH0649): NAD-dependent DNA ligase; yerH (BH0650): Putative lipoprotein.
- vpr. Site: TCGAACTTTTGTTAGC at 17 (score 4.3). Genes: vpr (BH0831): Minor extracellular protease vpr precursor (EC 3.4.21.-).
